# icilin
Type: synthetic organic

Targets:
1. TRPA1 [Trpa1] (activator, agonist; mouse; non-covalent; PMID 12654248)
2. TRPM8 [Trpm8] (activator, agonist; pEC50 6.7-6.9; mouse; PMID 15190109, 14757700)
3. TRPM8 [Trpm8] (activator, full agonist, selective; pEC50 6.4; rat; Icilin activation is Ca2+-dependent.; PMID 11882888, 11893340, 19492038)